Organism: Yersinia pestis (strain Pestoides F)

Member: Acyl carrier protein, gene acpP (YPDSF_1847), UniProt A4TLS0
  Location: Cytoplasm
  Function: Carrier of the growing fatty acid chain in fatty acid biosynthesis.
  Evidence for the pathway: by sequence model
Member: Beta-ketoacyl-[acyl-carrier-protein] synthase III, gene fabH (YPDSF_1850), UniProt A4TLS3, EC 2.3.1.180
  malonyl-[ACP] + acetyl-CoA + H(+) = 3-oxobutanoyl-[ACP] + CO2 + CoA [RHEA:12080]
  Location: Cytoplasm
  Function: Catalyzes the condensation reaction of fatty acid synthesis by the addition to an acyl acceptor of two carbons from malonyl-ACP. Catalyzes the first condensation reaction which initiates fatty acid synthesis and may therefore play a role in governing the total rate of fatty acid production. Possesses both acetoacetyl-ACP synthase and acetyl transacylase activities. Its substrate specificity determines the biosynthesis of branched-chain and/or straight-chain of fatty acids.
  Evidence for the pathway: by sequence model
Member: Enoyl-[acyl-carrier-protein] reductase [NADH], gene fabV (YPDSF_3930), UniProt A4TSK9, EC 1.3.1.9
  a 2,3-saturated acyl-[ACP] + NAD(+) = a (2E)-enoyl-[ACP] + NADH + H(+) [RHEA:10240]
  Function: Involved in the final reduction of the elongation cycle of fatty acid synthesis (FAS II). Catalyzes the reduction of a carbon-carbon double bond in an enoyl moiety that is covalently linked to an acyl carrier protein (ACP).
  Evidence for the pathway: by sequence model

Pathway: fatty acid biosynthesis (lipid metabolism) in Yersinia pestis (strain Pestoides F).
